Pathway figure: Model of the visual motion pathway of the fly from the eyes to the spatial integration in the lobula plate
Paper: Neuronal encoding of object and distance information: a model simulation study on naturalistic optic flow processing. Patrick Hennig, et al. Front Neural Circuits. 2012;6:14. PMC3309705, F2
Candidate Homo sapiens genes, from OCR of the figure and alias matching: EMD, TBATA, HP, HSD17B6

Caption: Model of the visual motion pathway of the fly from the eyes to the spatial integration in the lobula plate. A spatial low-pass filter approximated by a two-dimensional Gaussian function (inset) accounts for the optic properties of the ommatidia. The peripheral processing is approximated by an array of temporal band-pass filters (indicated by the impulse response of the filter) followed by a lateral inhibition, together providing the input to an array of elementary motion detectors (EMD) sensitive to horizontal motion. Each EMD is subdivided into two mirror-symmetric subunits with oppositely preferred directions, each consisting of a temporal high-pass filter, a low-pass filter and a multiplication stage. The retinotopic motion information of the half detectors with the same preferred direction is lumped into one channel (broad gray lines). The motion information conveyed by the channels is spatially integrated by the model FD1 and by model cells presynaptic to the vCH cell. The models of the H1, HSE, HSS, Hu, and vCH cells are as developed and tested in a previous study [Hennig et al. ()]. The retinotopic motion information is shunted before it reaches the FD1 cell (box “shunting inhibition”). The shunting is accomplished by a division by the vCH cell signal. The transmission is characterized by a half-wave rectification and a sigmoidal transmission function. Before the spatial signals are integrated by the model FD1 (box “FD1”), the excitatory and the inhibitory input channels are individually transmitted via a sigmoidal transmission function and weighted according to the spatial sensitivity of the respective FD1 cell (inset “weighting function right FD1”). The retinotopic signals are spatially integrated by means of an electrical equivalent circuit of a one-compartment passive membrane patch. One channel controls the inhibitory, the other the excitatory conductances of the integrating element. The integrated signals of all elements are temporally low-pass filtered to account for time constants of the cell. Additionally, the model FD1 is characterized by a threshold, because as a spiking element, it cannot convey negative signals. Inset box at bottom right: explanation of symbols referring to the computations in the circuit.
